Organism: Salmonella paratyphi B (strain ATCC BAA-1250 / SPB7)

Member: 4-hydroxybenzoate octaprenyltransferase, gene ubiA (SPAB_05217), UniProt A9N1L3, EC 2.5.1.39
  all-trans-octaprenyl diphosphate + 4-hydroxybenzoate = 4-hydroxy-3-(all-trans-octaprenyl)benzoate + diphosphate [RHEA:27782]
  Cofactors: Mg(2+)
  Location: Cell inner membrane; Multi-pass membrane protein
  Function: Catalyzes the prenylation of para-hydroxybenzoate (PHB) with an all-trans polyprenyl group. Mediates the second step in the final reaction sequence of ubiquinone-8 (UQ-8) biosynthesis, which is the condensation of the polyisoprenoid side chain with PHB, generating the first membrane-bound Q intermediate 3-octaprenyl-4-hydroxybenzoate.
  Evidence for the pathway: by sequence model
Member: Chorismate pyruvate-lyase, gene ubiC (SPAB_05216), UniProt A9N1L2, EC 4.1.3.40
  chorismate = 4-hydroxybenzoate + pyruvate [RHEA:16505]
  Location: Cytoplasm
  Function: Removes the pyruvyl group from chorismate, with concomitant aromatization of the ring, to provide 4-hydroxybenzoate (4HB) for the ubiquinone pathway.
  Evidence for the pathway: by sequence model
Member: 3-octaprenyl-4-hydroxybenzoate carboxy-lyase, gene ubiD (SPAB_04935), UniProt A9MYA6, EC 4.1.1.98
  a 4-hydroxy-3-(all-trans-polyprenyl)benzoate + H(+) = a 2-(all-trans-polyprenyl)phenol + CO2 [RHEA:41680]
  Cofactors: prenylated FMN, Mn(2+)
  Location: Cell membrane; Peripheral membrane protein
  Evidence for the pathway: by sequence model
Member: Ubiquinone/menaquinone biosynthesis C-methyltransferase UbiE, gene ubiE (SPAB_04926), UniProt A9MY97, EC 2.1.1.163, 2.1.1.201
  a 2-demethylmenaquinol + S-adenosyl-L-methionine = a menaquinol + S-adenosyl-L-homocysteine + H(+) [RHEA:42640]
  a 2-methoxy-6-(all-trans-polyprenyl)benzene-1,4-diol + S-adenosyl-L-methionine = a 5-methoxy-2-methyl-3-(all-trans-polyprenyl)benzene-1,4-diol + S-adenosyl-L-homocysteine + H(+) [RHEA:28286]
  Evidence for the pathway: by sequence model
Regulator: Probable protein kinase UbiB, gene ubiB (SPAB_04928), UniProt A9MY99, EC 2.7.-.-
  Location: Cell inner membrane; Multi-pass membrane protein
  Function: Is probably a protein kinase regulator of UbiI activity which is involved in aerobic coenzyme Q (ubiquinone) biosynthesis.

Pathway: ubiquinone biosynthesis (cofactor biosynthesis) in Salmonella paratyphi B (strain ATCC BAA-1250 / SPB7).
